MNXR123122: RXN0-1802.ce

Reaction: a long-chain fatty acid (MNXM726854) [side 1] = a long-chain fatty acid (MNXM726854) [side 2]
Mass and charge balanced. Transport between compartments.
Compounds:
- a long-chain fatty acid (MNXM726854; metacycM:Long-Chain-Fatty-Acids), C13H24O2*, charge -1, SMILES [*]CCCCCCCCCCCCC(=O)[O-]

The same reaction in each source database:
- MetaCyc RXN0-1802: a long-chain fatty acid [outside] => a long-chain fatty acid [inside]
- MetaCyc TRANS-RXN0-443: a long-chain fatty acid [outside] => a long-chain fatty acid [inside]
- ModelSEED rxn28605 (RXN0-1802.ce; TRANS-RXN0-443.cp): Long-Chain-Fatty-Acids [outside] = Long-Chain-Fatty-Acids [inside]
- ModelSEED rxn29173 (TRANS-RXN0-443.cp; RXN0-1802.ce): Long-Chain-Fatty-Acids [outside] = Long-Chain-Fatty-Acids [inside]
